cis-2,3-Dehydroacyl-CoA (cpd11813) in ModelSEED biochemistry

formula C24H33N7O17P3RS, charge -4, mass 818.0; SMILES */C=C\C(=O)SCCNC(=O)CCNC(=O)[C@H](O)C(C)(C)COP(=O)([O-])OP(=O)([O-])OC[C@H]1O[C@@H](n2cnc3c(N)ncnc32)[C@H](O)[C@@H]1OP(=O)([O-])[O-]

KEGG C01122

Formed in:
- NADP + Acyl-CoA <=> NADPH + H+ + cis-2,3-Dehydroacyl-CoA (rxn05827, EC 1.3.1.37)
- (R)-3-Hydroxyacyl-CoA <=> H2O + cis-2,3-Dehydroacyl-CoA (rxn06347, EC 4.2.1.17)